Organism: Oryza sativa

Steps, following the curated links (steps without a link are placed after those that make their inputs):

Step 1: D-pinitol+galactinol->galactopinitol A+myo-inositol
D-pinitol is converted to galacropinitol A by enzymatic activity of galactosyltransferase.
D-pinitol + galactinol -> galactopinitol A + myo-inositol
Takes place in: cytosol
Catalysed by: galactosyltransferase family, hexosyltransferase activity (EC 2.4.1)
Where:
  galactinol = alpha-D-galactosyl-(1->3)-1D-myo-inositol
  galactosyltransferase family = any of galactosyltransferase family protein (LOC_OS06G07905.1) (Os06g0176200), galactosyltransferase family protein (LOC_OS06G08005.1) (Os06g0176200), galactosyltransferase (LOC_OS02G35870.1), galactosyltransferase family protein (LOC_OS12G41956.1), galactosyltransferase (LOC_OS09G27950.1) (Os09g0452900), galactosyltransferase family protein (LOC_OS08G03670.1) (Os08g0130900)
Followed by: step 2

Step 2: galactopinitol A+galactinol->ciceritol+myo-inositol
Galactopinitol A is converted to ciceritol by enzymatic activity of an unknown gene product.
galactopinitol A + galactinol -> ciceritol + myo-inositol
Takes place in: cytosol

Step 3: D-ononitol+galactinol->D-galactosylononitol+myo-inositol
D-ononitol is converted to D-galactosylononitol by enzymatic activity of galactosyltranferase.
D-ononitol + galactinol -> D-galactosylononitol + myo-inositol
Takes place in: cytosol
Catalysed by: galactosyltransferase family, hexosyltransferase activity (EC 2.4.1)

Step 4: D-pinitol+galactinol->galactopinitol B+myo-inositol
D-pinitol is converted to galactopinitol B by enzymatic activity of an unknown gene product.
D-pinitol + galactinol -> galactopinitol B + myo-inositol
Takes place in: cytosol

Members (5): LOC_OS02G35870.1, LOC_OS12G41956.1, Os06g0176200, Os08g0130900, Os09g0452900

These steps make up the pathway: Galactosylcyclitol biosynthesis
Plant Reactome R-OSA-1119341; GO: carbohydrate derivative biosynthetic process (GO:1901137)

Parent pathway: Secondary metabolism

galactosylcyclitol biosynthesis
Developed by Gramene.org